Organism: Thermus thermophilus (strain ATCC 27634 / DSM 579 / HB8)

Sub-pathway: UDP from UMP (UMPK route)
Step 1 of 1: Uridylate kinase, gene pyrH (TTHA0859), UniProt P43891, EC 2.7.4.22
  UMP + ATP = UDP + ADP [RHEA:24400]
  Regulation: Inhibited by UTP.
  Location: Cytoplasm
  Function: Catalyzes the reversible phosphorylation of UMP to UDP.
  Evidence for the pathway: by sequence model

Sub-pathway: CTP from UDP
Step 2 of 2: CTP synthase, gene pyrG (TTHA1466), UniProt Q5SIA8, EC 6.3.4.2
  UTP + L-glutamine + ATP + H2O = CTP + L-glutamate + ADP + phosphate + 2 H(+) [RHEA:26426] PMID:15296735
  L-glutamine + H2O = L-glutamate + NH4(+) [RHEA:15889] PMID:15296735
  UTP + NH4(+) + ATP = CTP + ADP + phosphate + 2 H(+) [RHEA:16597] PMID:15296735
  Regulation: Allosterically activated by GTP, when glutamine is the substrate (PubMed:15296735). GTP has no effect on the reaction when ammonia is the substrate. The allosteric effector GTP functions by stabilizing the protein conformation that binds the tetrahedral intermediate(s) formed during glutamine hydrolysis. Inhibited by the product CTP, via allosteric rather than competitive inhibition (By similarity).
  Evidence for the pathway: by sequence model

Pathway: CTP biosynthesis via de novo pathway (pyrimidine metabolism) in Thermus thermophilus (strain ATCC 27634 / DSM 579 / HB8).
